alpha-naphthoflavone
Salmo salar, Comparative Toxicogenomics Database, MeSH C011512

Interactions in context:
- alpha-naphthoflavone inhibits the reaction [3,4,3',4'-tetrachlorobiphenyl results in increased expression of AHR1 mRNA] (PMID 17291011)
- alpha-naphthoflavone promotes the reaction [3,4,3',4'-tetrachlorobiphenyl results in decreased expression of AHR1B mRNA] (PMID 17291011)
- alpha-naphthoflavone inhibits the reaction [3,4,3',4'-tetrachlorobiphenyl results in increased expression of AHRR mRNA] (PMID 17291011)
- alpha-naphthoflavone affects the reaction [3,4,3',4'-tetrachlorobiphenyl results in decreased expression of ARNT mRNA] (PMID 17291011)
- alpha-naphthoflavone inhibits the reaction [3,4,3',4'-tetrachlorobiphenyl results in increased expression of CYP1A1 mRNA] (PMID 17291011)
- alpha-naphthoflavone inhibits the reaction [3,4,3',4'-tetrachlorobiphenyl results in increased expression of ESR1 mRNA] (PMID 17291011)
- alpha-naphthoflavone inhibits the reaction [3,4,3',4'-tetrachlorobiphenyl results in decreased expression of ESR2 mRNA] (PMID 17291011)
